Complex cortical dysplasia with other brain malformations
KEGG disease H01881
Category: Congenital malformation

Complex cortical dysplasia with other brain malformations (CDCBM) is a disorder of aberrant neuronal migration and disturbed axonal guidance. Patients exhibit mental retardation, strabismus combined with nystagmus, axial hypotonia, and spasticity. The severity of mental retardation ranged from mild to severe. Complex cortical malformations associated with mutations in tubulin and motor proteins of the kinesin genes have been reported.

Genes:
* (CDCBM1) TUBB3 (tubulin beta 3 class III)
* (CDCBM2) KIF5C (kinesin family member 5C)
* (CDCBM3) KIF2A (kinesin family member 2A)
* (CDCBM4) TUBG1 (tubulin gamma 1)
* (CDCBM5) TUBB2A (tubulin beta 2A class IIa)
* (CDCBM6) TUBB (tubulin beta class I)
* (CDCBM7) TUBB2B (tubulin beta 2B class IIb)
* (CDCBM9) CTNNA2 (catenin alpha 2)
* (CDCBM10) APC2 (APC regulator of Wnt signaling pathway 2)
* (CDCBM11) KIF26A (kinesin family member 26A)
* (CDCBM12) CAMSAP1 (calmodulin regulated spectrin associated protein 1)
* (CDCBM13) DYNC1H1 (dynein cytoplasmic 1 heavy chain 1)

Pathways:
* Gap junction (hsa04540)
* Hippo signaling pathway (hsa04390)

Networks:
* Regulation of kinetochore-microtubule interactions (nt06515)
* Cytoskeleton in neurons (nt06541)

Classification:
* Human diseases in ICD-11 classification > 20 Developmental anomalies > Structural developmental anomalies primarily affecting one body system > Structural developmental anomalies of the nervous system > LA05  Cerebral structural developmental anomalies
* Pathway-based classification of diseases > Cellular process > nt06515  Regulation of kinetochore-microtubule interactions
* Pathway-based classification of diseases > Cellular process > nt06541  Cytoskeleton in neurons

Cross-references:
* ICD-11: LA05.51
* MeSH: D054220
* OMIM: 614039 615282 615411 615412 615763 615771 610031 618174 618677 620156 620316 614563

References:
* Fallet-Bianco C et al. Mutations in tubulin genes are frequent causes of various foetal malformations of cortical development including microlissencephaly. Acta Neuropathol Commun 2:69 (2014) doi:10.1186/2051-5960-2-69
* Poirier K et al. Mutations in the neuronal ss-tubulin subunit TUBB3 result in malformation of cortical development and neuronal migration defects. Hum Mol Genet 19:4462-73 (2010) PMID:20829227 [CDCBM1]
* Poirier K et al. Mutations in TUBG1, DYNC1H1, KIF5C and KIF2A cause malformations of cortical development and microcephaly. Nat Genet 45:639-47 (2013) PMID:23603762 [CDCBM2 CDCBM3 CDCBM4]
* Cushion TD et al. De novo mutations in the beta-tubulin gene TUBB2A cause simplified gyral patterning and infantile-onset epilepsy. Am J Hum Genet 94:634-41 (2014) PMID:24702957 [CDCBM5]
* Breuss M et al. Mutations in the beta-tubulin gene TUBB5 cause microcephaly with structural brain abnormalities. Cell Rep 2:1554-62 (2012) PMID:23246003 [CDCBM6]
* Jaglin XH et al. Mutations in the beta-tubulin gene TUBB2B result in asymmetrical polymicrogyria. Nat Genet 41:746-52 (2009) PMID:19465910 [CDCBM7]
* Schaffer AE et al. Biallelic loss of human CTNNA2, encoding alphaN-catenin, leads to ARP2/3 complex overactivity and disordered cortical neuronal migration. Nat Genet 50:1093-1101 (2018) PMID:30013181 [CDCBM9]
* Lee S et al. Bi-allelic Loss of Human APC2, Encoding Adenomatous Polyposis Coli Protein 2, Leads to Lissencephaly, Subcortical Heterotopia, and Global Developmental Delay. Am J Hum Genet 105:844-853 (2019) PMID:31585108 [CDCBM10]
* Qian X et al. Loss of non-motor kinesin KIF26A causes congenital brain malformations via dysregulated neuronal migration and axonal growth as well as apoptosis. Dev Cell 57:2381-2396.e13 (2022) PMID:36228617 [CDCBM11]
* Khalaf-Nazzal R et al. Bi-allelic CAMSAP1 variants cause a clinically recognizable neuronal migration disorder. Am J Hum Genet 109:2068-2079 (2022) PMID:36283405 [CDCBM12]
* Willemsen MH et al. Mutations in DYNC1H1 cause severe intellectual disability with neuronal migration defects. J Med Genet 49:179-83 (2012) PMID:22368300 [CDCBM13]
